# ornithine cyclodeaminase
KEGG ortholog K01750
Symbol: ocd
EC: 4.3.1.12

Reactions catalysed:
* L-Ornithine <=> L-Proline + Ammonia (R00671)

Pathways:
* Arginine and proline metabolism (map00330)
* Metabolic pathways (map01100)
* Biosynthesis of secondary metabolites (map01110)
* Biosynthesis of amino acids (map01230)

Functional classification:
* Enzymes > 4. Lyases > 4.3  Carbon-nitrogen lyases > 4.3.1  Ammonia-lyases > 4.3.1.12  ornithine cyclodeaminase

Cross-references:
* COG: COG2423
* GO: 0008473

References:
* Goodman JL et al. Ornithine cyclodeaminase: structure, mechanism of action, and implications for the mu-crystallin family. Biochemistry 43:13883-91 (2004) PMID:15518536
